MNXR152639: 3-hydroxyacyl-[acyl-carrier-protein] dehydratase (n-C8:0)

Reaction: (R)-3-Hydroxyoctanoyl-[acyl-carrier protein] (MNXM725895) = Trans-Oct-2-enoyl-[acyl-carrier protein] (MNXM728588) + H2O (WATER)
Not balanced or not checked.
Compounds:
- (R)-3-Hydroxyoctanoyl-[acyl-carrier protein] (MNXM725895; biggM:3hoctACP), C19H35N2O9PS*, charge -1, SMILES [*]OP(=O)([O-])OCC(C)(C)C(O)C(=O)NCCC(=O)NCCSC(=O)CC(O)CCCCC
- Trans-Oct-2-enoyl-[acyl-carrier protein] (MNXM728588; biggM:toct2eACP), C19H33N2O8PS*, charge -1, SMILES [*]OP(=O)([O-])OCC(C)(C)C(O)C(=O)NCCC(=O)NCCSC(=O)C=CCCCCC
- H2O (WATER; mnx:WATER), H2O, charge 0, SMILES [H]O[H]
EC numbers: 2.3.1.-; 2.3.1.85 (fatty-acid synthase system); 2.3.1.86 (fatty-acyl-CoA synthase system); 4.2.1.58 (Transferred entry: 4.2.1.59); 4.2.1.59 (3-hydroxyacyl-[acyl-carrier-protein] dehydratase); 4.2.1.61 (Transferred entry: 4.2.1.59)

The same reaction in each source database:
- BiGG 3HAD80 (3-hydroxyacyl-[acyl-carrier-protein] dehydratase (n-C8:0)): H2O H2O + Trans-Oct-2-enoyl-[acyl-carrier protein] = (R)-3-Hydroxyoctanoyl-[acyl-carrier protein]
- BiGG 3HAD80_1 (3-hydroxyacyl-[acyl-carrier-protein] dehydratase (n-C8:0)): H2O H2O + Trans-Oct-2-enoyl-[acyl-carrier protein] = (R)-3-Hydroxyoctanoyl-[acyl-carrier protein]
- BiGG 3HAD81_m (3-hydroxyacyl-[acyl-carrier-protein] dehydratase (C8:1(2E) forming)(mitochondrial)): H2O H2O + Trans-Oct-2-enoyl-[acyl-carrier protein] = (R)-3-Hydroxyoctanoyl-[acyl-carrier protein]
